Relations of Homo sapiens ENTPD7 in Comparative Toxicogenomics Database, through Pathway Commons

ENTPD7 is affected by Lactic Acid [PMID 30851411]; Rosiglitazone [PMID 25596134]; aflatoxin B1 [PMID 27153756]; all-trans-retinoic acid [PMID 33167477]; benzo[a]pyrene [PMID 27901495]; bisphenol A [PMID 29275510, 34947998]; cadmium dichloride [PMID 25596134]; carbamazepine [PMID 24752500]; chloroacetaldehyde [PMID 25596134]; cidofovir anhydrous [PMID 25596134]; cisplatin [PMID 27392435]; copper(II) sulfate [PMID 19549813]; cyclosporin A [PMID 20106945, 25596134]; diclofenac [PMID 24752500]; dioxygen [PMID 25596134]; disodium selenite [PMID 18175754]; doxorubicin [PMID 29803840]; fenofibrate [PMID 25596134]; folic acid [PMID 24657277]; formaldehyde [PMID 20655997, 27664576]; leflunomide [PMID 28988120]; methotrexate [PMID 24657277]; methylisothiazolinone [PMID 31629900]; nickel atom [PMID 24768652, 25583101]; perfluorononanoic acid [PMID 32588087].
ENTPD7 is affected by perfluorooctanoic acid [PMID 23978341]; sunitinib [PMID 31533062]; valproic acid [PMID 17292431, 25979313, 29154799].